Target: C1orf21
Organism: Homo sapiens
Identifier: Q9H246
Protein name: Uncharacterized protein C1orf21

Regulation collected from pathway and interaction resources:
- TRIM28 (Transcription intermediary factor 1-beta) regulates transcription of C1orf21 [PAZAR; PMID 17542650]
- Binding partners, no direction known: PPP2R5A [HINT, HuRI, IntAct; PMID 33961781, 32296183]

Intercellular roles and location: intracellular